TPCN2: innate immunity interactions
Curated in InnateDB. Organism: Homo sapiens.

- TPCN2 interacts with POLR2F (transcriptional regulation; TPCN2 dna). chromatin immunoprecipitation assay, lymphocyte, Burkitt lymphoma cell line, PMID 23994473